# (R)-5-Diphosphomevalonic acid
Organism: Mus musculus

Receptors in cell-cell communication lists:
- Pmvk (Phosphomevalonate kinase): listed by MEBOCOST; metabolite enzyme